RNASE2: pathway-derived functional interactions
Reactome functional interaction network. Organism: Homo sapiens.

RNASE2 is acted on by [expression control] SPI1.